AMP biosynthesis via de novo pathway in Arthroderma otae (strain ATCC MYA-4605 / CBS 113480) (Microsporum canis)

Class: Purine metabolism

Sub-pathway: AMP from IMP
Step 1 of 2: Adenylosuccinate synthetase, gene MCYG_00394, UniProt C5FC83, EC 6.3.4.4
  IMP + L-aspartate + GTP = N(6)-(1,2-dicarboxyethyl)-AMP + GDP + phosphate + 2 H(+) [RHEA:15753]
  Cofactors: Mg(2+)
  Location: Cytoplasm
  Function: Plays an important role in the de novo pathway and in the salvage pathway of purine nucleotide biosynthesis. Catalyzes the first committed step in the biosynthesis of AMP from IMP (By similarity).
  Evidence for the pathway: by sequence model
